DNA-directed RNA polymerase II subunit RPB11-a (gene POLR2J, UniProt P52435, HMDBP11918, locus 7q22.1); also called RNA polymerase II subunit B11-a, RPB11a, DNA-directed RNA polymerase II subunit J-1, RNA polymerase II 13.3 kDa subunit

Organism: Homo sapiens
Specific function: DNA-dependent RNA polymerase catalyzes the transcription of DNA into RNA using the four ribonucleoside triphosphates as substrates. Component of RNA polymerase II which synthesizes mRNA precursors and many functional non-coding RNAs. Pol II is the central component of the basal RNA polymerase II transcription machinery. It is composed of mobile elements that move relative to each other. RPB11 is part of the core element with the central large cleft (By similarity).

Reactions:
reaction R00435 (experimental data)
reaction R00441 (experimental data)
reaction R00442 (experimental data)
reaction R00443 (experimental data)

Pathways:
Epstein-Barr virus infection (map05169); Huntington disease (map05016); Purine metabolism (map00230); Pyrimidine metabolism (map00240); RNA polymerase (map03020)

Associated metabolites:
Adenosine triphosphate; Pyrophosphate; Guanosine triphosphate; Cytidine triphosphate; Uridine triphosphate

Gene Ontology:
Biological process: mRNA splicing, via spliceosome; 7-methylguanosine mRNA capping; transcription-coupled nucleotide-excision repair; protein phosphorylation; transcription elongation from RNA polymerase II promoter; positive regulation of viral transcription; transcription initiation from RNA polymerase II promoter; viral reproduction
Cellular component: DNA-directed RNA polymerase II, core complex
Molecular function: DNA-directed RNA polymerase activity; DNA binding